# Carolinianine
KEGG compound C09856

[Properties]
- Formula: C16H24N2O2
- Exact mass: 276.1838
- Mol weight: 276.37

[Classification]
- Phytochemical compounds > Alkaloids > Alkaloids derived from lysine > Quinolizidine alkaloids

[Cross-references]
- CAS: 36101-39-0
- PubChem: 12043
- ChEBI: 3430
- KNApSAcK: C00001934
- NIKKAJI: J109.421A
